Regulator: DNA polymerase delta
Type: complex
Organism: Homo sapiens
Identifier: SIGNOR-C376
Members: POLD1, POLD2, POLD3, POLD4

Targets:
DNA polymerase delta (complex) up-regulates DNA_repair (phenotype) (indirect). PMID 24035200
DNA polymerase delta (complex) up-regulates DNA_replication (phenotype) (indirect). PMID 12930972